Receptor: NTRK 2/3 / NGFR
Organism: Homo sapiens

Ligands in cell-cell communication lists:
neurotrophin 3 (NTF3): listed by Kirouac 2010